Ferrochelatase, mitochondrial (FECH, UniProt P22830)

Organism: Homo sapiens
Cofactors: 2Fe-2S
EC: 4.99.1.1

Reactions catalysed:
Protoporphyrin IX + Fe2+ => Heme + 2 Hydrogen

Function:
Catalyzes the ferrous insertion into protoporphyrin IX.